TGIF2-RAB5IF (Homo sapiens): relations recorded in Comparative Toxicogenomics Database

TGIF2-RAB5IF is affected by 3,3',5,5'-tetrabromobisphenol A [PMID 31326446]; acrylamide [PMID 32763439]; aflatoxin B1 [PMID 30157460]; all-trans-retinoic acid [PMID 33167477]; cadmium atom [PMID 35301059]; cisplatin [PMID 27392435]; decabromodiphenyl ether [PMID 31326446]; doxorubicin [PMID 29803840]; mono(2-ethylhexyl) phthalate [PMID 36695872].